RHEA:61384: 5,7-dimethyl-2-methylamino-4-(3-pyridylmethyl)-1,3-benzothiazol-6-yl beta-D-glucuronate(in) + ATP + H2O = 5,7-dimethyl-2-methylamino-4-(3-pyridylmethyl)-1,3-benzothiazol-6-yl beta-D-glucuronate(out) + ADP + phosphate + H(+)

Left side:
- 5,7-dimethyl-2-methylamino-4-(3-pyridylmethyl)-1,3-benzothiazol-6-yl beta-D-glucuronate [5,7-dimethyl-2-methylamino-4-(3-pyridylmethyl)-1,3-benzothiazol-6-yl β-D-glucuronide(1−)] (inside): CHEBI:144584; formula C22H24N3O7S, charge -1; SMILES CNc1nc2c(Cc3cccnc3)c(C)c(O[C@@H]3O[C@H](C(=O)[O-])[C@@H](O)[C@H](O)[C@H]3O)c(C)c2s1
- ATP [ATP(4−)]: CHEBI:30616; formula C10H12N5O13P3, charge -4; SMILES Nc1ncnc2c1ncn2[C@@H]1O[C@H](COP(=O)([O-])OP(=O)([O-])OP(=O)([O-])[O-])[C@@H](O)[C@H]1O
- H2O [water]: CHEBI:15377; formula H2O, charge 0; SMILES O
Right side:
- 5,7-dimethyl-2-methylamino-4-(3-pyridylmethyl)-1,3-benzothiazol-6-yl beta-D-glucuronate [5,7-dimethyl-2-methylamino-4-(3-pyridylmethyl)-1,3-benzothiazol-6-yl β-D-glucuronide(1−)] (outside): CHEBI:144584; formula C22H24N3O7S, charge -1; SMILES CNc1nc2c(Cc3cccnc3)c(C)c(O[C@@H]3O[C@H](C(=O)[O-])[C@@H](O)[C@H](O)[C@H]3O)c(C)c2s1
- ADP [ADP(3−)]: CHEBI:456216; formula C10H12N5O10P2, charge -3; SMILES Nc1ncnc2c1ncn2[C@@H]1O[C@H](COP(=O)([O-])OP(=O)([O-])[O-])[C@@H](O)[C@H]1O
- phosphate [hydrogenphosphate]: CHEBI:43474; formula HO4P, charge -2; SMILES O=P([O-])([O-])O
- H(+) [hydron]: CHEBI:15378; formula H, charge 1; SMILES [H+]
Reaction SMILES (left to right): CN/C1=N/C2=C(CC3=CN=CC=C3)C(C)=C(O[C@@H]3O[C@H](C(=O)[O-])[C@@H](O)[C@H](O)[C@H]3O)C(C)=C2S1.NC1=NC=NC2=C1N=CN2[C@@H]1O[C@H](COP(=O)([O-])OP(=O)([O-])OP(=O)([O-])[O-])[C@@H](O)[C@H]1O.[H]O[H]>>CN/C1=N/C2=C(CC3=CN=CC=C3)C(C)=C(O[C@@H]3O[C@H](C(=O)[O-])[C@@H](O)[C@H](O)[C@H]3O)C(C)=C2S1.NC1=NC=NC2=C1N=CN2[C@@H]1O[C@H](COP(=O)([O-])OP(=O)([O-])[O-])[C@@H](O)[C@H]1O.O=P([O-])([O-])O.[H+]
Status: approved, transport across a membrane, chemically balanced.

Enzymes curated in Swiss-Prot (6 proteins, 6 organisms):
- Homo sapiens (Human): ABCG2, Broad substrate specificity ATP-binding cassette transporter ABCG2 (Q9UNQ0; physiological direction left-to-right; experimental; PMID:12682043)
- Bos taurus (Bovine): ABCG2, Broad substrate specificity ATP-binding cassette transporter ABCG2 (Q4GZT4; physiological direction left-to-right; by similarity)
- Macaca mulatta (Rhesus macaque): ABCG2, Broad substrate specificity ATP-binding cassette transporter ABCG2 (Q5MB13; physiological direction left-to-right; by similarity)
- Mus musculus (Mouse): Abcg2, Broad substrate specificity ATP-binding cassette transporter ABCG2 (Q7TMS5; physiological direction left-to-right; by similarity)
- Rattus norvegicus (Rat): Abcg2, Broad substrate specificity ATP-binding cassette transporter ABCG2 (Q80W57; physiological direction left-to-right; by similarity)
- Sus scrofa (Pig): ABCG2, Broad substrate specificity ATP-binding cassette transporter ABCG2 (Q8MIB3; physiological direction left-to-right; by similarity)

Literature: PMID:12682043
